TUBB4A (Homo sapiens): relations recorded in Comparative Toxicogenomics Database
Gene-to-gene relations here were derived automatically, often by joining two papers through a shared chemical. They need not mean that one gene acts on the other.

TUBB4A has its expression controlled by FGF2 [PMID 37664457]; NOG [PMID 27188386]; TGFB1 [PMID 30165855].
TUBB4A has its state changed by AQP7 [PMID 11972053, 32406909]; AQP9 [PMID 11972053, 19341753, 32406909]; AS3MT [PMID 28537708, 32406909]; CTSL [PMID 23968587, 32406909]; GSTO1 [PMID 16930657, 32406909]; PNP [PMID 12928150, 19248796, 32406909]; SLCO1B1 [PMID 16479312, 32406909].
TUBB4A is affected by 17beta-estradiol [PMID 30165855]; 2-methoxy-17beta-estradiol [PMID 15924336]; FR900359 [PMID 37730182]; N(alpha)-methyl-L-tryptophan [PMID 31054353]; Nor-9-carboxy-delta9-THC [PMID 30521419]; Resveratrol [PMID 23557933]; S-(1,2-dichlorovinyl)-L-cysteine [PMID 35811015]; acrylamide [PMID 32763439]; all-trans-retinoic acid [PMID 23724009]; aristolochic acid A [PMID 33212167]; arsenite(3-) [PMID 32406909]; atrazine [PMID 22378314]; beauvericin [PMID 32407736]; benzo[a]pyrene [PMID 27901495]; bis(2-ethylhexyl) phthalate [PMID 31163220]; diallyl disulfide [PMID 36758788]; diazinon [PMID 22964155]; diethylstilbestrol [PMID 15924336]; disodium selenite [PMID 18175754]; dorsomorphin [PMID 27188386]; enniatin [PMID 32407736]; entinostat [PMID 26272509, 27188386]; ethylparaben [PMID 37690743]; ivermectin [PMID 32959892]; lipopolysaccharide [PMID 35811015].
TUBB4A is affected by poly(propyleneimine) analog [PMID 16308212]; rotenone [PMID 29955902]; sulforaphane [PMID 31838189]; sunitinib [PMID 31533062]; thapsigargin [PMID 22378314]; trichostatin A [PMID 28542535]; tunicamycin [PMID 22378314]; valproic acid [PMID 25979313, 29154799]; zinc sulfate [PMID 25162517]; zoledronic acid [PMID 24714768].
TUBB4A is in a complex with G3BP1.